MNXR177850: alpha-meroacyl transferase

Reaction: alpha-meroacyl-pks13 (MNXM491358) = alpha-meroacyl-pks13-ks (MNXM491359)
Not balanced or not checked.
Compounds:
- alpha-meroacyl-pks13 (MNXM491358; seedM:cpd28373), C52H99O*, charge 0, SMILES [*]C(=O)CCCCCCCCCCCCCCCCCC1CC1CCCCCCCCCCC1CC1CCCCCCCCCCCCCCCCCC
- alpha-meroacyl-pks13-ks (MNXM491359; seedM:cpd28374)
EC numbers: 2.1.1.-

The same reaction in each source database:
- ModelSEED rxn26680 (alpha-meroacyl transferase; RXN1G-576.c): alpha-meroacyl-pks13 = alpha-meroacyl-pks13-ks
